APOL3 (Homo sapiens): relations recorded in Comparative Toxicogenomics Database
Pathway Commons computed the links between genes from records about chemicals. Many just mean that two genes share a chemical or a treatment in the cited papers.

APOL3 has its expression controlled by INS [PMID 28628672]; TGFB1 [PMID 30165855].
APOL3 is affected by 17beta-estradiol [PMID 30165855]; 3-isobutyl-1-methyl-7H-xanthine [PMID 28628672]; Arsenic [PMID 25304211]; BKM120 [PMID 36139627]; CGP 52608 [PMID 28238834]; N-Nitrosopyrrolidine [PMID 32234424]; Resveratrol [PMID 23557933]; Selenium [PMID 19244175]; Vitamin E [PMID 19244175]; acrolein [PMID 32699268, 32845096]; aflatoxin B1 [PMID 22100608, 27153756]; all-trans-retinoic acid [PMID 33167477]; alpha-pinene [PMID 32699268]; aristolochic acid A [PMID 33212167]; benzo[a]pyrene [PMID 27901495, 32234424]; birabresib [PMID 35486664]; bisphenol A [PMID 28628672, 31601247]; carcinogenic agent [PMID 22269147]; copper(II) sulfate [PMID 19549813]; dexamethasone [PMID 28628672]; doxorubicin [PMID 29803840]; fulvestrant [PMID 31601247]; indometacin [PMID 28628672]; methyl methanesulfonate [PMID 23649840]; nickel atom [PMID 24768652, 25583101].
APOL3 is affected by ozone [PMID 32699268, 32845096, 35430440]; paracetamol [PMID 17942131, 21420995, 26690555, 33387578]; sodium arsenite [PMID 12634122]; sotorasib [PMID 36139627]; trametinib [PMID 36139627]; urethane [PMID 28818685]; valproic acid [PMID 29154799]; volatile organic compound [PMID 32699268].
APOL3 is in a complex with RORA.